Caption: Two types of acyltransferases distributed in distinct subcellular compartments are involved in the biosynthesis of chicoric acid. In the cytosol, the BAHDs including EpHTT and EpHQT use caffeoyl CoA from phenylpropanoid metabolism as an acyl donor to synthesize caftaric acid and chlorogenic acid, respectively. Both products are then transported into the vacuole. EpCAS, a specialized SCPL acyltransferase, uses chlorogenic acid as its acyl donor instead of 1-O-caffeoyl-β-D-glucose and transfers the caffeoyl group to caftaric acid to generate chicoric acid.
Paper: Versatility in acyltransferase activity completes chicoric acid biosynthesis in purple coneflower. Rao Fu, et al. Nat Commun. 2021;12:1563. PMC7946891, F7
Pathway figure: Versatility in acyltransferase activity completes chicoric acid biosynthesis in purple coneflower
